tetrahydrofolate biosynthesis II

Organism: Mycoplasma genitalium G37
Source: MgenCyc 16.0

Identifier: PWY_3742
Pathway class: Pathway
